Pathway: phospholipid metabolism
Organism: Methylocella silvestris (strain DSM 15510 / CIP 108128 / LMG 27833 / NCIMB 13906 / BL2)

Class: Lipid metabolism

Member: Phosphate acyltransferase, gene plsX (Msil_0653), UniProt B8ENB2, EC 2.3.1.274
  a fatty acyl-[ACP] + phosphate = an acyl phosphate + holo-[ACP] [RHEA:42292]
  Location: Cytoplasm
  Function: Catalyzes the reversible formation of acyl-phosphate (acyl-PO(4)) from acyl-[acyl-carrier-protein] (acyl-ACP). This enzyme utilizes acyl-ACP as fatty acyl donor, but not acyl-CoA.
  Evidence for the pathway: by sequence model
